Possible Homo sapiens genes, matched automatically to the figure's text: TLR4, HMGB1, ACSM3

Caption: In the early stage after SAH, administration of anti-HMGB1 mAb suppresses a vicious cycle for extracellular HMGB1-induced facilitation of HMGB1 release from cell nuclei on hemorrhage-damaged regions including the cerebral cortex and BA, inhibiting downstream activity in the HMGB1-induced TLR4 pathway. Subsequently, anti-HMGB1 mAb also suppresses the enhancement of vasocontractile response induced by the up-regulation of inflammatory mediators. As a result, the onset of DCV may be prevented along with the reduction of the cerebral inflammation.
Paper: Anti-high mobility group box-1 (HMGB1) antibody attenuates delayed cerebral vasospasm and brain injury after subarachnoid hemorrhage in rats. Jun Haruma, et al. Sci Rep. 2016;6:37755. PMC5121891, Figure 8
Pathway figure: Anti-high mobility group box-1 (HMGB1) antibody attenuates delayed cerebral vasospasm and brain injury after subarachnoid hemorrhage in rats
